Pathway figure: Hypoxia regulates intracellular signaling through multiple mechanisms
Paper: The Hippo Pathway in Breast Cancer: The Extracellular Matrix and Hypoxia. Hanyu Yang, et al. Int J Mol Sci. 2024 Dec;25(23). PMC11641605, F5
Text mining of the figure suggests these Homo sapiens genes: RHO, MST1, LATS1, EPO

Caption: Hypoxia regulates intracellular signaling through multiple mechanisms. Under hypoxic conditions, hypoxia-inducible factor 1-alpha (HIF-1α) stabilizes in the cytoplasm, dimerizing with HIF-1β to form HIF-1, which translocates to the nucleus, binding to hypoxia response elements (HREs) to promote the transcription of downstream genes, such as CTGF, EPO, and VEGF that regulate the process of tumor cells. CTGF can interact with ROS generated in the hypoxic environment via TGF-β pathway, MAPK pathway, and AKT signaling, ultimately affecting the upstream molecules of the Hippo signaling pathway and modulating YAP/TAZ function. Created with BioRender.com
